Operon: hemB
Species: Escherichia coli K-12 MG1655
Database: RegulonDB 14.5
Location: 388753-389727, reverse strand
Promoter sequences: the transcription start is the capital letter

Genes in order:
1. hemB (b0369): porphobilinogen synthase

Transcription units:
- hemB, from promoter hemBp (sigma70), start -27 from hemB, sequence tgtcaacatcgcgacaactttcgtaaaacatccctaccctgcttcaggtatactatgcccCtcgattccacaaacatcagg; repressed by RyhB. Weak evidence, PMID 2464127, 31964733.
